Transport systems of one family in the Transporter Classification Database (Recognized transporters of unknown biochemical mechanism).

The U snRNA export complex including: phosphorylated adaptor for RNA export (PHAX/RNUXA), nuclear cap-binding protein-1/2 (NCBP1/NCBP2), and RAN GTPase (see also 9.A.50).
Example: U snRNA export complex of Homo sapiens (1) Phosphorylated adaptor for RNA export c(PHAX/RNUXA) (Q9H814) (2) Nuclear cap-binding protein-1, NCBP1 (Q09161) (3) Nuclear cap-binding protein-2, NCBP2 (P52298) (4) RAN GTPase (see also 9.A.50) (P62826) [Animals]
Substrates: small nuclear RNA
Proteins: PHAX (Q9H814) - Phosphorylated adapter RNA export protein - Homo sapiens (Human) - Nucleus; NCBP1 (Q09161) - Nuclear cap-binding protein subunit 1 - Homo sapiens (Human) - 1 TMS - Nucleus; NCBP2 (P52298) - Nuclear cap-binding protein subunit 2 - Homo sapiens (Human) - Nucleus; RAN (P62826) - GTP-binding nuclear protein Ran - Homo sapiens (Human) - Nucleus
Structures: 1H2T, 1H2U, 1H2V, 1H6K, 1N52, 1N54, 3FEX, 3FEY, 1I2M, 1IBR, 1K5D, 1K5G, 1QBK, 1RRP, 2MMC, 2MMG, 3CH5, 3EA5, 3GJ0, 3GJ3, 3GJ4, 3GJ5, 3GJ6, 3GJ7, 3GJ8, 3GJX, 3NBY, 3NBZ, 3NC0, 3NC1, 3ZJY, 4C0Q, 4GMX, 4GPT, 4HAT, 4HAU, 4HAV, 4HAW, 4HAX, 4HAY, 4HAZ, 4HB0, 4HB2, 4HB3, 4HB4, 4OL0, 4WVF, 2XC7, 5CIQ, 5CIT, 5CIW, 5CJ2, 5CLL, 5CLQ, 5DH9, 5DHA, 5DHF, 5DI9, 5DIF, 5DIS, 5OO6, 5OOB, 6D0Y, 2N1B, 5DLQ, 5FYQ, 5JLJ, 5UWH, 5UWI, 5UWJ, 5UWO, 5UWP, 5UWQ, 5UWR, 5UWS, 5UWT, 5UWU, 5UWW, 5YRO, 5YST, 5YSU, 5YTB, 5ZPU, 6A38, 6A3A, 6A3B, 6A3C, 6A3E, 6CIT, 6KFT, 6NIF, 6Q82, 6Q84, 6TVO, 6X2M, 6X2O, 6X2P, 6X2R, 6X2S, 6X2U, 6X2V, 6X2W, 6X2X, 6X2Y
PMIDs: 14702039, 15489334, 15574332, 11333016, 15574333, 17525332, 18669648, 21269460, 20430857, 8069914, 7937105, 15164053, 7651522, 9111328, 10973943, 11551508, 11340157, 12093754, 15059963, 15361857, 16186820, 17081983, 17190602, 16317009, 17289661, 17873884, 18423201, 18369367, 19632182, 19648179, 19690332, 19608861, 11545740, 12374755, 12434151, 7478990, 8601613, 17363367, 2108320, 1855255, 8421051, 10400640, 11042152, 1961752, 8692944, 9323133, 9837918, 10209022, 11571268, 11425870, 14500717, 12808100, 14612415, 14684163, 15574331, 15592455, 17081065, 18083107, 18781797, 18591255, 18617507, 19413330, 19534553, 19753112, 7885480, 10353245, 10078529

Together, these records describe The Small Nuclear RNA Exporter (snRNA-E) Family (TC 9.A.60).